# 2,3-bisphosphoglycerate-dependent phosphoglycerate mutase (gene GPMA, UniProt Q1JAX0, HMDBP13165); also called BPG-dependent PGAM, PGAM, Phosphoglyceromutase, dPGM

Organism: Streptococcus pyogenes MGAS2096
EC: 5.4.2.11
Specific function: Catalyzes the interconversion of 2-phosphoglycerate and 3-phosphoglycerate.
Domains: PGAM (PF00300)

## Pathways
Biosynthesis of amino acids (map01230); Biosynthesis of secondary metabolites (map01110); Carbon metabolism (map01200); Glycine, serine and threonine metabolism (map00260); glycolysis; Glycolysis / Gluconeogenesis (map00010); Methane metabolism (map00680); Microbial metabolism in diverse environments (map01120)

## Gene Ontology
Biological process: gluconeogenesis; glycolysis
Molecular function: 2,3-bisphosphoglycerate-dependent phosphoglycerate mutase activity

## References
PMID 16636287